Regulon: IscR regulon
Species: Laribacter hongkongensis HLHK9
Database: RegPrecise 3
Biological process: Iron-sulfur cluster biogenesis
Effector: Iron-sulfur cluster redox state
Regulator family: Rrf2
Regulator locus tag: LHK_02866
Regulog: IscR - Various betaproteobacteria
Regulator type: Transcription factor
Regulation mode: activator (repressor)
Size: 9 genes in 1 operons
Method: comparative genomics reconstruction; positions are relative to the first gene's start codon

Regulated operons:
- iscR-iscS2-iscU-iscA-hscB-hscA-fdx-LHK_02859-yfhJ. Site: ATGGTTGACTAAATTAGTCGGGTTT at -63 (score 6.4). Genes: iscR (LHK_02866): Iron-sulfur cluster regulator IscR; iscS2 (LHK_02865): Cysteine desulfurase (EC 2.8.1.7), IscS subfamily; iscU (LHK_02864): Iron-sulfur cluster assembly scaffold protein IscU; iscA (LHK_02863): Iron binding protein IscA for iron-sulfur cluster assembly; hscB (LHK_02862): Chaperone protein HscB; hscA (LHK_02861): Chaperone protein HscA; fdx (LHK_02860): ferredoxin, 2Fe-2S type, ISC system; LHK_02859: YbaK/prolyl-tRNA synthetase associated region; yfhJ (LHK_02858): putative Fe-S cluster assembly protein.
